# NSC620333
Type: synthetic organic

Targets:
CoV Non-structural protein 14 (inhibitor, binding; pKd 6.4; sars-cov-2)
CoV Non-structural protein 14 (inhibitor, inhibition; pIC50 5.3; sars-cov-2)